Signaling by noradrenaline mediated by ADRB2 receptor via G-alpha-s (activatory)_Cardiomyocyte contraction (Human)
Organism: Homo sapiens
Type: Gene Ontology causal activity model
Gene products: ADCY6, ADRB2, GNAS

Activities:
1. beta2-adrenergic receptor activity, enabled by ADRB2 [mutant phenotype: PMID 2831218]
   input: GNAS [PMID 2831218]
   occurs in: plasma membrane [PMID 19584355]
   part of: adenylate cyclase-activating adrenergic receptor signaling pathway (part of positive regulation of cardiac muscle cell contraction) [PMID 2831218]
   small-molecule activator (+): (R)-noradrenaline(1+)
   directly positively regulates (+) step 2 (GNAS G protein activity) [direct assay: PMID 37963465]
2. G protein activity, enabled by GNAS [direct assay: PMID 17110384]
   occurs in: cytoplasmic side of plasma membrane [PMID 12135370]
   part of: adenylate cyclase-activating G protein-coupled receptor signaling pathway [PMID 17110384]
   directly positively regulates (+) step 3 (ADCY6 adenylate cyclase activity) [direct assay: PMID 17110384]
3. adenylate cyclase activity, enabled by ADCY6 [direct assay: PMID 17916776, PMID 23842570]
   output: 3',5'-cyclic AMP [PMID 17916776, PMID 23842570]
   part of: adenylate cyclase-activating G protein-coupled receptor signaling pathway [PMID 17110384]